Adam25 (MGI:MGI:1345157)
GO-CAM causal activity model. Organism: Mus musculus.

Annotated activities:
- Adam25 has integrin binding [PMID 10395895]
- Adam25 has metallopeptidase activity [PMID 10395895]